An enzyme

Reaction:
- Endonucleolytic cleavage of poly(A) to fragments terminated by 3'-hydroxy and 5'-phosphate groups

The enzyme described above: ribonuclease IV
EC 3.1.26.6
Class: Hydrolases > Acting on ester bonds > Endoribonucleases producing 5'-phosphomonoesters
Also called: endoribonuclease IV; poly(A)-specific ribonuclease

Comment:
- Forms oligonucleotides with an average chain length of 10.

History:
- EC 3.1.26.6 created 1984

References:
- Muller WE. Endoribonuclease IV. A poly(A)-specific ribonuclease from chick oviduct. 1. Purification of the enzyme. Eur J Biochem 70:241-8 (1976) PMID:1009928
- Muller WE et al. Endoribonuclease IV. 2. Further investigation on the specificity. Eur J Biochem 70:249-58 (1976) PMID:1009929
